Relations of Homo sapiens LMAN1L in Comparative Toxicogenomics Database, through Pathway Commons

LMAN1L is affected by 17beta-estradiol [PMID 31614463]; Resveratrol [PMID 23557933]; aflatoxin B1 [PMID 27153756]; benzo[a]pyrene [PMID 27901495]; fulvestrant [PMID 31601247]; lead(0) [PMID 19921347]; testosterone [PMID 33359661]; valproic acid [PMID 29154799].